Dlg1 (discs large MAGUK scaffold protein 1)
Rattus norvegicus, PhosphoSitePlus regulatory sites

Protein type: Adaptor/scaffold; Motility/polarity/chemotaxis
UniProt: Q62696

Modified sites with a known effect (6):
- S39 phosphorylation: SSIERVIsIFQSNLF | domain L27_1 | function: molecular association, regulation; intracellular localization | protein binding: NMDAR2A (induced) | note: facilitates the release of SAP97 from the endoplasmic reticulum;  induces SAP97/NMDAR2A trafficking to the postsynaptic compartment | PMID 15044483; 17156128
- S158 phosphorylation: FVSHSHIsPIKPTEA | domain MAGUK_N_PEST | function: molecular association, regulation; intracellular localization | process: cytoskeletal reorganization | protein binding: GKAP1 (disrupted) | PMID 15729360
- T209 phosphorylation: VNTDSLEtPTYVNGT | domain MAGUK_N_PEST | function: molecular association, regulation; intracellular localization | process: cytoskeletal reorganization | protein binding: GKAP1 (disrupted) | PMID 15729360
- S232 phosphorylation: ITLERGNsGLGFSIA | domain PDZ | function: molecular association, regulation | process: neural plasticity | protein binding: NMDAR2A (disrupted) | PMID 12933808; 17156128; 35977502
- S431 phosphorylation: QSVDNHVsPSSYLGQ | domain PDZ_assoc | function: molecular association, regulation; intracellular localization | process: cytoskeletal reorganization | protein binding: GKAP1 (disrupted) | PMID 15729360
- S442 phosphorylation: YLGQTPAsPARYSPI | domain PDZ_assoc | function: molecular association, regulation; intracellular localization | process: cytoskeletal reorganization | protein binding: GKAP1 (disrupted) | PMID 15729360
